The Arenicin (Arenicin) Family (TC 1.C.81)
==========================================

Transporter Classification Database family. Class 1: Channels/Pores; subclass 1.C: Pore-Forming Toxins (Proteins and Peptides). 12 transport systems.

1.C.81.1.1  Arenicin-1 precursor (202 aas). The processed pore-forming β-hairpin antimicrobial peptide corresponds to residues 182-202 (Andrä et al., 2008; Shenkarev et al., 2011). Low-conductivity pores were detected in the phosphatidylethanolamine-containing lipids and high-conductivity pores in anionic lipids. The measured conductivity levels agreed with the model in which arenicin antimicrobial activity was mediated by the formation of toroidal pores assembled of two, three, or four β-structural peptide dimers and lipid molecules (Shenkarev et al., 2011).
Example: Arenicin-1 of Arenicola marina (lugworm) (Q5SC60) [Animals]
Substrates: molecule
Protein: Q5SC60 - Arenicin-1 - Arenicola marina (Lugworm) (Lumbricus marinus) - Membrane / Multi-pass membrane protein
Structures: 2JSB, 5M9U
PMIDs: 15527787
Pfam: PF04089

1.C.81.1.2  Prepronicomicin-1 of 239 aas
Example: Prepronicomicin-1 of Nicomache minor
Substrates: molecule
Protein: AYO99540.1 - prepronicomicin-1 - Nicomache minor - 1 TMS

1.C.81.1.3  Leukocyte cell-derived chemotaxin 1-like protein of 240 aa
Example: Leukocyte cell-derived chemotaxin 1-like peptide of Lingula anatina
Substrates: molecule
Protein: XP_013408651.1 - leukocyte cell-derived chemotaxin 1-like - Lingula anatina - 1 TMS

1.C.81.1.4  Uncharacterized protein of 285 aas and 1 TMS.
Example: UP of Exaiptasia pallida
Protein: XP_020909756.1 - uncharacterized protein LOC110247640 - Exaiptasia pallida - 1 TMS

1.C.81.1.5  Leucocyte cell-derived chemotaxin protein 1 of 359 aas
Example: Leucocyte cell-derived chemotaxin protein 1 of Callorhinchus milii
Protein: XP_007891647.1 - PREDICTED: leukocyte cell-derived chemotaxin 1 - Callorhinchus milii - 1 TMS

1.C.81.1.6  Uncharacteerized protein of 331 aas
Example: UP of Stylophora pistillata
Protein: XP_022807323.1 - uncharacterized protein LOC111344359 - Stylophora pistillata - 1 TMS

1.C.81.1.7  Gastrokine-3-like protein of 181 aas and 1 - 5 TMSs. GKN3 is a host cell receptor for Japanese Encephalitis virus entry into neurons (Mukherjee et al. 2018).
Example: Gastrokine-3-like protein of Xenopus laevis
Protein: XP_018110157.1 - PREDICTED: gastrokine-3-like - Xenopus laevis - 3 TMS

1.C.81.1.8  Leukocyte cell-derived chemotaxin protein 1 isoform 2 precursor of 333 aa
Example: Chemotaxis protein of Homo sapiens
Protein: NP_001011705 - NP_001011705.1 leukocyte cell-derived chemotaxin 1 isoform 2 precursor - Homo sapiens - 1 TMS

1.C.81.1.10  Gastrokine-1, GKN1 of 199 aas and 2 TMSs, one N-terminal and one C-terminal. It has mitogenic activity and may be involved in maintaining the integrity of the gastric mucosal epithelium (Martin et al. 2003).
Example: GKN1 of Homo sapiens
Protein: GKN1 (Q9NS71) - Gastrokine-1 - Homo sapiens (Human) - 1 TMS - Secreted

1.C.81.2.1  Integral membrane protein 2B, ITM2B or BRI2, of 266 aas and 1 TMS. Binds to and regulates the activity of GLUT9, a sugar/urate transporter (TC# 2.A.1.1.72). ITM2B inhibits urate uptake, but stimulates its efflux (Mandal and Mount 2019). Hyperuricemia plays a critical causative role in gout, but has a protective effect in neurodegenerative disorders, including Alzheimer's disease. Genetic variation in the SLC2A9 gene, encoding GLUT9, exerts the largest single-gene effect on serum uric acid. It plays a regulatory role in the processing of the amyloid-beta A4 precursor protein (APP) and acts as an inhibitor of the amyloid-beta peptide aggregation and fibrils deposition. It also plays a role in the induction of neurite outgrowth and functions as a protease inhibitor by blocking access of secretases to APP cleavage sites. It also facilitates glutamate transmission via both pre- and post-synaptic mechanisms (Yao et al. 2019). It is thus an anti-Alzhemer's disease protein (Matsuda and Senda 2019). The ITM2B interactome in the human retina has been studied (Wohlschlegel et al. 2021). The role of BRI2 in health and disease has been reviewed (Martins et al. 2021).
Example: ITM2B of Homo sapiens
Protein: ITM2B (Q9Y287) - Integral membrane protein 2B - Homo sapiens (Human) - 1 TMS - Secreted

1.C.81.2.2  Integral membrane protein, Itm2A, of 263 aas and 1 vey hydrophobic TMS near the N-terminus, plus 3 moderately hydrophobic putative TMSs near the C-terminus of the protein. Constitutive overexpression of Itm2A enhances myogenic differentiation (Van den Plas and Merregaert 2004). Antibodies against ITM2A are internalized in ITM2A-overexpressing HEK293 cells, and ITM2A is expressed in brain microvessels (Cegarra et al. 2022).
Example: Itm2A of Homo sapiens
Protein: ITM2A (O43736) - Integral membrane protein 2A - Homo sapiens (Human) - 1 TMS - Membrane / Single-pass type II membrane protein

1.C.81.2.3  Integral membrane protein 2C, Itm2C (BRI3, Hucep-14, NPD018), of 267 aas with 1 strongly hydrophobic TMS near the N-terminus. It is a negative regulator of amyloid-beta peptide production, and may inhibit the processing of APP by blocking its access to alpha- and beta-secretase (Gong et al. 2008). Binding to the beta-secretase-cleaved APP C-terminal fragment is negligible, suggesting that ITM2C is a poor gamma-secretase cleavage inhibitor. It may also play a role in TNF-induced cell death and neuronal differentiation (Matsuda et al. 2009).
Example: Itm2C of Homo sapiens
Protein: ITM2C (Q9NQX7) - Integral membrane protein 2C - Homo sapiens (Human) - 1 TMS - Lysosome membrane / Single-pass type II membrane protein